MNXR170787: (+)-piperitol/(+)-sesamin synthase

Reaction: reduced [NADPH--hemoprotein reductase] (MNXM1090405) + (+)-pinoresinol (MNXM5999) + O2 (MNXM735438) = oxidized [NADPH--hemoprotein reductase] (MNXM1090406) + (+)-piperitol (MNXM7909) + 2 H2O (WATER)
Not balanced or not checked.
EC numbers: 1.14.19.74 ((+)-piperitol/(+)-sesamin synthase)

The same reaction in each source database:
- Rhea 56776: (+)-pinoresinol + reduced [NADPH--hemoprotein reductase] + O2 = (+)-piperitol + oxidized [NADPH--hemoprotein reductase] + 2 H2O + H(+)
